MNXR156345: N N bis 3 5 dinitrotolyl amine exchange

Reaction: N N bis 3 5 dinitrotolyl amine (MNXM1091744) [side 1] = N N bis 3 5 dinitrotolyl amine (MNXM1091744) [side 2]
Mass and charge balanced. Transport between compartments.
Compounds:
- N N bis 3 5 dinitrotolyl amine (MNXM1091744; biggM:35dnta)

The same reaction in each source database:
- BiGG EX_35dnta_e (N N bis 3 5 dinitrotolyl amine exchange): N N bis 3 5 dinitrotolyl  amine [model boundary] = N N bis 3 5 dinitrotolyl  amine [extracellular]
